Pathway: tRNA-queuosine biosynthesis
Organism: Rickettsia bellii (strain RML369-C)

Class: tRNA modification

Member: S-adenosylmethionine:tRNA ribosyltransferase-isomerase, gene queA (RBE_0904), UniProt Q1RI29, EC 2.4.99.17
  7-aminomethyl-7-carbaguanosine(34) in tRNA + S-adenosyl-L-methionine = epoxyqueuosine(34) in tRNA + adenine + L-methionine + 2 H(+) [RHEA:32155]
  Location: Cytoplasm
  Evidence for the pathway: by sequence model
Member: NADPH-dependent 7-cyano-7-deazaguanine reductase, gene queF (RBE_1294), UniProt Q1RGY9, EC 1.7.1.13
  7-aminomethyl-7-carbaguanine + 2 NADP(+) = 7-cyano-7-carbaguanine + 2 NADPH + 3 H(+) [RHEA:13409]
  Location: Cytoplasm
  Function: Catalyzes the NADPH-dependent reduction of 7-cyano-7-deazaguanine (preQ0) to 7-aminomethyl-7-deazaguanine (preQ1).
  Evidence for the pathway: by sequence model
Member: Queuine tRNA-ribosyltransferase, gene tgt (RBE_1258), UniProt Q1RH25, EC 2.4.2.29
  7-aminomethyl-7-carbaguanine + guanosine(34) in tRNA = 7-aminomethyl-7-carbaguanosine(34) in tRNA + guanine [RHEA:24104]
  Cofactors: Zn(2+)
  Function: Catalyzes the base-exchange of a guanine (G) residue with the queuine precursor 7-aminomethyl-7-deazaguanine (PreQ1) at position 34 (anticodon wobble position) in tRNAs with GU(N) anticodons (tRNA-Asp, -Asn, -His and -Tyr). Catalysis occurs through a double-displacement mechanism. The nucleophile active site attacks the C1' of nucleotide 34 to detach the guanine base from the RNA, forming a covalent enzyme-RNA intermediate. The proton acceptor active site deprotonates the incoming PreQ1, allowing a nucleophilic attack on the C1' of the ribose to form the product. After dissociation, two additional enzymatic reactions on the tRNA convert PreQ1 to queuine (Q), resulting in the hypermodified nucleoside queuosine (7-(((4,5-cis-dihydroxy-2-cyclopenten-1-yl)amino)methyl)-7-deazaguanosine).
  Evidence for the pathway: by sequence model
